Acetone
Oncorhynchus mykiss, Comparative Toxicogenomics Database, MeSH D000096

Acetone results in decreased activity of protein:
- CYP1A1 (PMID 26275123)
